Curated chemical-gene interactions, Comparative Toxicogenomics Database
Organism: Mus musculus

The compound results in increased expression of protein:
- Acta2, Col1a1, Myc, Smad4, Snip1 (PMID 37831906)

The compound results in increased expression of mRNA:
- Snip1, Tgfb1 (PMID 37831906)
- Mir100 (PMID 39756494)

The compound results in increased secretion of protein:
- Tgfb1 (PMID 37831906)

Interactions in context:
- the compound results in increased expression of and results in increased phosphorylation of SMAD2 protein (PMID 37831906)
- the compound results in increased expression of and results in increased phosphorylation of SMAD3 protein (PMID 37831906)

Effects on cell and tissue processes:
- the compound affects gamma-aminobutyric acid metabolic process, in Hippocampus (PMID 33938091)
- [the compound affects gamma-aminobutyric acid metabolic process] which results in increased abundance of gamma-Aminobutyric Acid, in Hippocampus (PMID 33938091)
- the compound affects glutamate metabolic process, in Hippocampus (PMID 33938091)
- [the compound affects glutamate metabolic process] which results in increased abundance of Glutamic Acid, in Hippocampus (PMID 33938091)
- the compound affects glycine metabolic process, in Hippocampus (PMID 33938091)
- [the compound affects glycine metabolic process] which results in increased abundance of Glycine, in Hippocampus (PMID 33938091)
- the compound results in decreased learning (PMID 33938091)
- the compound affects lipid catabolic process, in Hippocampus (PMID 33938091)
- [the compound affects lipid catabolic process] which results in increased abundance of Malondialdehyde, in Hippocampus (PMID 33938091)
- the compound results in increased macrophage activation, in Lung, Macrophages (PMID 37831906)
- the compound results in decreased memory (PMID 33938091)
- the compound affects neurotransmitter metabolic process, in Hippocampus (PMID 33938091)
- [the compound affects neurotransmitter metabolic process] which results in increased abundance of gamma-Aminobutyric Acid, in Hippocampus (PMID 33938091)
- [the compound affects neurotransmitter metabolic process] which results in increased abundance of Glutamic Acid, in Hippocampus (PMID 33938091)
- [the compound affects neurotransmitter metabolic process] which results in increased abundance of Glycine, in Hippocampus (PMID 33938091)
- the compound affects reactive oxygen species metabolic process, in Hippocampus (PMID 33938091)
- [the compound affects reactive oxygen species metabolic process] which results in increased abundance of Reactive Oxygen Species, in Hippocampus (PMID 33938091)
- the compound results in decreased superoxide dismutase activity, in Hippocampus (PMID 33938091)

Compound: neodymium oxide (MeSH C505244)
